SIK2 (salt inducible kinase 2)
Homo sapiens, PhosphoSitePlus regulatory sites

Protein type: EC 2.7.11.1; KINASE; Kinase, protein; Protein kinase, CAMK; Protein kinase, Ser/Thr (non-receptor)
UniProt: Q9H0K1

Modified sites with a known effect (7):
- K53 acetylation: VAIKIIDkSQLDAVN | domain Pkinase | function: intracellular localization; enzymatic activity, inhibited; phosphorylation | process: autophagy, induced | note: inhibits autophosphorylation of QIK, promotes aggresome removal | PMID 23322770
- S90 phosphorylation: YQVMETKsMLYLVTE | domain Pkinase | function: enzymatic activity, induced | PMID 27478041
- T175 phosphorylation: KSGELLAtWCGSPPY | domain Pkinase | function: enzymatic activity, induced | PMID 24841198; 27478041
- S343 phosphorylation: RLKSHRSsFPVEQRL | function: enzymatic activity, induced | PMID 27478041
- S358 phosphorylation: DGRQRRPsTIAEQTV | function: molecular association, regulation; intracellular localization | process: carcinogenesis, induced; cell motility, induced; cytoskeletal reorganization | protein binding: 14-3-3 beta (induced) | PMID 22462548; 35278271
- T484 phosphorylation: RSGQRRHtLSEVTNQ | function: protein stabilization | PMID 30586628
- S587 phosphorylation: FREGRRAsDTSLTQG | function: enzymatic activity, inhibited | PMID 24841198
